# 2-Methylbut-2-enoyl-CoA
KEGG compound C03345
Also called: trans-2-Methylbut-2-enoyl-CoA; (E)-2-Methylbut-2-enoyl-CoA; Tiglyl-CoA; (E)-2-Methylcrotonoyl-CoA; Methylcrotonoyl-CoA; Methylcrotonyl-CoA; Tigloyl-CoA; 2-Methylcrotanoyl-CoA

## Properties
* Formula: C26H42N7O17P3S
* Exact mass: 849.1571
* Mol weight: 849.64

## Reactions
* 2-Methylbutanoyl-CoA + Electron-transferring flavoprotein <=> 2-Methylbut-2-enoyl-CoA + Reduced electron-transferring flavoprotein + H+ (R03169, EC 1.3.8.5)
* (S)-2-Methylbutanoyl-CoA + Acceptor <=> 2-Methylbut-2-enoyl-CoA + Reduced acceptor (R03172, EC 1.3.8.1, 1.3.8.5)
* (2S,3S)-3-Hydroxy-2-methylbutanoyl-CoA <=> 2-Methylbut-2-enoyl-CoA + H2O (R04204, EC 4.2.1.17)
* 2-Methylbut-2-enoyl-CoA + 13-Hydroxylupanine <=> CoA + 13-(2-Methylcrotonoyl)oxylupanine (R04205, EC 2.3.1.93)

## Pathways
* Valine, leucine and isoleucine degradation (map00280)
* Metabolic pathways (map01100)
* Biosynthesis of secondary metabolites (map01110)

## Classification
* Lipids > FA  Fatty acyls > FA07 Fatty esters > FA0705 Fatty acyl CoAs

## Cross-references
* PubChem: 6188
* ChEBI: 15478
* LIPIDMAPS: LMFA07050191
